Curated chemical-gene interactions, Comparative Toxicogenomics Database (part 14 of 22)
Organism: Rattus norvegicus

Effects on cell and tissue processes:
- the compound deficiency affects 2-oxoglutarate metabolic process, in Myocytes, Cardiac, Cell Line (PMID 26593335)
- [the compound deficiency affects 2-oxoglutarate metabolic process] which results in decreased abundance of Ketoglutaric Acids, in Myocytes, Cardiac, Cell Line (PMID 26593335)
- 2-(4-morpholinyl)-8-phenyl-4H-1-benzopyran-4-one inhibits the reaction [trigonelline inhibits the reaction [[the compound deficiency co-treated with Glucose deficiency] results in decreased activation of protein kinase B activity]], in Hippocampus, Neurons, Cells, Cultured (PMID 31935362)
- [Blood Glucose deficiency co-treated with the compound deficiency] results in increased activation of protein kinase B activity, in Hippocampus (PMID 29560022)
- HU 308 promotes the reaction [[Blood Glucose deficiency co-treated with the compound deficiency] results in increased activation of protein kinase B activity], in Hippocampus (PMID 29560022)
- iodopravadoline inhibits the reaction [peoniflorin promotes the reaction [[Blood Glucose deficiency co-treated with the compound deficiency] results in increased activation of protein kinase B activity]], in Hippocampus (PMID 29560022)
- MK 2206 promotes the reaction [PHLDA3 protein promotes the reaction [[the compound deficiency co-treated with the compound] results in decreased activation of protein kinase B activity]], in Myocytes, Cardiac (PMID 34351043)
- [the compound deficiency co-treated with Glucose deficiency] results in decreased activation of protein kinase B activity, in Hippocampus, Neurons, Cells, Cultured (PMID 31935362)
- [the compound deficiency co-treated with the compound] results in decreased activation of protein kinase B activity, in Myocytes, Cardiac (PMID 34351043)
- the compound deficiency results in decreased activation of protein kinase B activity, in Liver (PMID 25352008)
- the compound deficiency results in decreased activation of protein kinase B activity, in Myoblasts, Cardiac, Cell Line (PMID 29139225)
- [the compound deficiency results in increased positive regulation of JNK cascade] which results in decreased activation of protein kinase B activity, in Myoblasts, Cardiac, Cell Line (PMID 29139225)
- peoniflorin promotes the reaction [[Blood Glucose deficiency co-treated with the compound deficiency] results in increased activation of protein kinase B activity], in Hippocampus (PMID 29560022)
- PHLDA3 protein promotes the reaction [[the compound deficiency co-treated with the compound] results in decreased activation of protein kinase B activity], in Myocytes, Cardiac (PMID 34351043)
- Resveratrol inhibits the reaction [the compound deficiency results in decreased activation of protein kinase B activity], in Liver (PMID 25352008)
- Tea inhibits the reaction [the compound deficiency results in decreased activation of protein kinase B activity], in Myoblasts, Cardiac, Cell Line (PMID 29139225)
- trigonelline inhibits the reaction [[the compound deficiency co-treated with Glucose deficiency] results in decreased activation of protein kinase B activity], in Hippocampus, Neurons, Cells, Cultured (PMID 31935362)
- ginsenoside Rg1 inhibits the reaction [the compound deficiency results in decreased aerobic respiration], in Myocytes, Cardiac, Cell Line (PMID 26593335)
- the compound deficiency results in decreased aerobic respiration, in Myocytes, Cardiac, Cell Line (PMID 26593335)
- [[the compound deficiency co-treated with the compound] results in increased negative regulation of protein serine/threonine kinase activity] which results in decreased AMP-activated protein kinase activity, in Myocardium (PMID 34358556)
- sappanone A inhibits the reaction [[[the compound deficiency co-treated with the compound] results in increased negative regulation of protein serine/threonine kinase activity] which results in decreased AMP-activated protein kinase activity], in Myocardium (PMID 34358556)
- the compound deficiency results in increased apoptotic DNA fragmentation, in Myocytes, Cardiac (PMID 19732122)
- the compound deficiency results in increased apoptotic DNA fragmentation, in Myoblasts, Cardiac, Cell Line (PMID 29139225)
- the compound results in increased apoptotic DNA fragmentation, in PC12 Cells (PMID 9876872)
- the compound results in increased apoptotic DNA fragmentation, in Embryonic Structures, Neocortex, Neurons, Cells, Cultured (PMID 9876872)
- the compound results in increased apoptotic DNA fragmentation, in Embryonic Structures, Prosencephalon, Neurons, Cells, Cultured (PMID 9876872)
- the compound results in increased apoptotic DNA fragmentation, in Embryonic Structures, Hippocampus, Neurons, Cells, Cultured (PMID 9876872)
- Rosiglitazone inhibits the reaction [the compound deficiency affects apoptotic DNA fragmentation], in Myocytes, Cardiac (PMID 19732122)
- Tea inhibits the reaction [the compound deficiency results in increased apoptotic DNA fragmentation], in Myoblasts, Cardiac, Cell Line (PMID 29139225)
- (2-isopropyl-5-methylcyclohexyl) diphenylphosphine oxide inhibits the reaction [[Apigenin co-treated with the compound deficiency] results in increased apoptotic nuclear changes], in Pulmonary Artery, Myocytes, Smooth Muscle (PMID 31930969)
- [Apigenin co-treated with the compound deficiency] results in increased apoptotic nuclear changes, in Pulmonary Artery, Myocytes, Smooth Muscle (PMID 31930969)
- HIF1A protein inhibits the reaction [[Apigenin co-treated with the compound deficiency] results in increased apoptotic nuclear changes], in Pulmonary Artery, Myocytes, Smooth Muscle (PMID 31930969)
- 2-(4-methoxyphenyl)ethyl-2-acetamido-2-deoxyglucopyranoside inhibits the reaction [[the compound co-treated with Glucose deficiency] results in increased apoptotic process], in Hippocampus, Neurons, Cells, Cultured (PMID 24726522)
- Cycloheximide inhibits the reaction [the compound results in increased apoptotic process], in PC12 Cells (PMID 9876872)
- Cycloheximide inhibits the reaction [the compound results in increased apoptotic process], in Embryonic Structures, Neocortex, Neurons, Cells, Cultured (PMID 9876872)
- Cycloheximide inhibits the reaction [the compound results in increased apoptotic process], in Embryonic Structures, Hippocampus, Neurons, Cells, Cultured (PMID 9876872)
- Cycloheximide inhibits the reaction [the compound results in increased apoptotic process], in Embryonic Structures, Prosencephalon, Neurons, Cells, Cultured (PMID 9876872)
- Dactinomycin inhibits the reaction [the compound results in increased apoptotic process], in PC12 Cells (PMID 9876872)
- Dactinomycin inhibits the reaction [the compound results in increased apoptotic process], in Embryonic Structures, Neocortex, Neurons, Cells, Cultured (PMID 9876872)
- Dactinomycin inhibits the reaction [the compound results in increased apoptotic process], in Embryonic Structures, Hippocampus, Neurons, Cells, Cultured (PMID 9876872)
- Dactinomycin inhibits the reaction [the compound results in increased apoptotic process], in Embryonic Structures, Prosencephalon, Neurons, Cells, Cultured (PMID 9876872)
- Diazoxide inhibits the reaction [the compound deficiency results in increased apoptotic process], in Hippocampus, Neurons, Cells, Cultured (PMID 16426753)
- EGF inhibits the reaction [the compound results in increased apoptotic process], in Embryonic Structures, Neurons, Cells, Cultured (PMID 9876872)
- EGF inhibits the reaction [the compound results in increased apoptotic process], in PC12 Cells (PMID 9876872)
- ethyl 2-amino-6-bromo-4-(1-cyano-2-ethoxy-2-oxoethyl)-4H-chromene-3-carboxylate inhibits the reaction [Isoflurane inhibits the reaction [the compound deficiency results in increased apoptotic process]], in Myocytes, Cardiac (PMID 16249675)
- FGF inhibits the reaction [the compound results in increased apoptotic process], in Embryonic Structures, Neurons, Cells, Cultured (PMID 9876872)
- FGF inhibits the reaction [the compound results in increased apoptotic process], in PC12 Cells (PMID 9876872)
- Isoflurane inhibits the reaction [the compound deficiency results in increased apoptotic process], in Myocytes, Cardiac (PMID 16249675)
- mangiferin inhibits the reaction [the compound deficiency results in increased apoptotic process], in Myocytes, Cardiac (PMID 10657591)
- Mannitol inhibits the reaction [the compound deficiency results in increased apoptotic process], in Myocytes, Cardiac, Cells, Cultured (PMID 15786717)
- N-(2-(4-bromocinnamylamino)ethyl)-5-isoquinolinesulfonamide inhibits the reaction [2-(4-methoxyphenyl)ethyl-2-acetamido-2-deoxyglucopyranoside inhibits the reaction [[the compound co-treated with Glucose deficiency] results in increased apoptotic process]], in Hippocampus, Neurons, Cells, Cultured (PMID 24726522)
- naringin inhibits the reaction [[the compound deficiency co-treated with the compound] results in increased apoptotic process], in Heart, Myoblasts, Cell Line (PMID 25773745)
- NFE2L2 mutant form inhibits the reaction [naringin inhibits the reaction [[the compound deficiency co-treated with the compound] results in increased apoptotic process]], in Heart, Myoblasts, Cell Line (PMID 25773745)
- NGF inhibits the reaction [the compound results in increased apoptotic process], in PC12 Cells (PMID 9876872)
- NGF inhibits the reaction [the compound results in increased apoptotic process], in Embryonic Structures, Neurons, Cells, Cultured (PMID 9876872)
- NGF protein inhibits the reaction [[Quercetin co-treated with the compound deficiency] results in increased apoptotic process], in Pulmonary Artery, Myocytes, Smooth Muscle (PMID 26476374)
- norwogonin inhibits the reaction [the compound deficiency results in increased apoptotic process], in PC12 Cells (PMID 33413359)
- [the compound co-treated with Glucose deficiency] results in increased apoptotic process, in Hippocampus, Neurons, Cells, Cultured (PMID 24726522)
- [the compound deficiency co-treated with Glucose deficiency] results in increased apoptotic process, in Cerebral Cortex, Neurons, Cells, Cultured (PMID 15322300)
- [the compound deficiency co-treated with Glucose deficiency] results in increased apoptotic process, in Astrocytes, Cells, Cultured (PMID 23637816)
- [the compound deficiency co-treated with the compound] results in increased apoptotic process, in Heart, Myoblasts, Cell Line (PMID 25773745)
- [the compound deficiency co-treated with Semaxinib co-treated with BRD4 mutant form] results in increased apoptotic process, in Lung (PMID 26224795)
- [the compound deficiency co-treated with Semaxinib co-treated with (+)-JQ1 compound] results in increased apoptotic process, in Lung (PMID 26224795)
- the compound deficiency results in increased apoptotic process (PMID 15564447)
- the compound deficiency results in increased apoptotic process, in Hippocampus, Neurons, Cells, Cultured (PMID 16426753)
- the compound deficiency results in increased apoptotic process, in Myocytes, Cardiac (PMID 10657591, 16249675, 19732122)
- the compound deficiency results in increased apoptotic process, in Myocytes, Cardiac, Cells, Cultured (PMID 15786717)
- the compound deficiency results in increased apoptotic process, in Myoblasts, Cardiac, Cell Line (PMID 28983604)
- the compound deficiency results in increased apoptotic process, in PC12 Cells (PMID 33413359)
- the compound inhibits the reaction [Carbon Monoxide results in increased apoptotic process], in Astrocytes, Cells, Cultured (PMID 25562542)
- the compound results in increased apoptotic process, in PC12 Cells (PMID 9876872)
- the compound results in increased apoptotic process, in Embryonic Structures, Neocortex, Neurons, Cells, Cultured (PMID 9876872)
- the compound results in increased apoptotic process, in Embryonic Structures, Prosencephalon, Neurons, Cells, Cultured (PMID 9876872)
- the compound results in increased apoptotic process, in Embryonic Structures, Hippocampus, Neurons, Cells, Cultured (PMID 9876872)
- [Quercetin co-treated with the compound deficiency] results in increased apoptotic process, in Pulmonary Artery, Myocytes, Smooth Muscle (PMID 26476374)
- Ranitidine inhibits the reaction [[Glucose deficiency co-treated with the compound deficiency] results in increased apoptotic process], in Cerebral Cortex, Neurons, Cells, Cultured (PMID 15322300)
- Rosiglitazone inhibits the reaction [the compound deficiency affects apoptotic process], in Myocytes, Cardiac (PMID 19732122)
- Rutin inhibits the reaction [the compound deficiency results in increased apoptotic process], in PC12 Cells (PMID 33413359)
- sanggenone C inhibits the reaction [the compound deficiency results in increased apoptotic process], in Myoblasts, Cardiac, Cell Line (PMID 28983604)
- Tolbutamide promotes the reaction [the compound deficiency results in increased apoptotic process], in Hippocampus, Neurons, Cells, Cultured (PMID 16426753)
- trichostatin A inhibits the reaction [Tolbutamide promotes the reaction [the compound deficiency results in increased apoptotic process]], in Hippocampus, Neurons, Cells, Cultured (PMID 16426753)
- Wortmannin inhibits the reaction [Isoflurane inhibits the reaction [the compound deficiency results in increased apoptotic process]], in Myocytes, Cardiac (PMID 16249675)
- the compound deficiency results in increased arginase activity, in Lung (PMID 27313889)
- [the compound deficiency co-treated with Blood Glucose deficiency] results in increased astrocyte activation, in CA1 Region, Hippocampal (PMID 25727173)
- [the compound deficiency co-treated with Blood Glucose deficiency] results in increased astrocyte activation, in CA3 Region, Hippocampal (PMID 25727173)
- Resveratrol inhibits the reaction [[the compound deficiency co-treated with Blood Glucose deficiency] results in increased astrocyte activation], in CA1 Region, Hippocampal (PMID 25727173)
- N-(oxo-5,6-dihydrophenanthridin-2-yl)-N,N-dimethylacetamide hydrochloride inhibits the reaction [[the compound deficiency co-treated with Blood Glucose deficiency] results in increased ATP metabolic process], in Lung (PMID 25221900)
- N-(oxo-5,6-dihydrophenanthridin-2-yl)-N,N-dimethylacetamide hydrochloride inhibits the reaction [[[the compound deficiency co-treated with Blood Glucose deficiency] results in increased ATP metabolic process] which results in decreased abundance of Adenosine Triphosphate], in Lung (PMID 25221900)
- [the compound deficiency co-treated with Blood Glucose deficiency] results in increased ATP metabolic process, in Lung (PMID 25221900)
- [the compound deficiency co-treated with the compound] results in increased ATP metabolic process, in Myocardium (PMID 34358556)
- [[the compound deficiency co-treated with the compound] results in increased ATP metabolic process] which results in decreased abundance of Adenosine Triphosphate, in Myocardium (PMID 34358556)
- sappanone A inhibits the reaction [[the compound deficiency co-treated with the compound] results in increased ATP metabolic process], in Myocardium (PMID 34358556)
- sappanone A inhibits the reaction [[[the compound deficiency co-treated with the compound] results in increased ATP metabolic process] which results in decreased abundance of Adenosine Triphosphate], in Myocardium (PMID 34358556)
- the compound deficiency results in decreased autophagy, in Myoblasts, Cardiac, Cell Line (PMID 28983604)
- sanggenone C inhibits the reaction [the compound deficiency results in decreased autophagy], in Myoblasts, Cardiac, Cell Line (PMID 28983604)
- the compound deficiency results in increased blood vessel remodeling, in Pulmonary Artery (PMID 34478853)
- the compound deficiency results in decreased calcium ion export across plasma membrane, in Myocytes, Cardiac, Cells, Cultured (PMID 25937560)
- Trimetazidine inhibits the reaction [the compound deficiency results in decreased calcium ion export across plasma membrane], in Myocytes, Cardiac, Cells, Cultured (PMID 25937560)
- 2-(4-methoxyphenyl)ethyl-2-acetamido-2-deoxyglucopyranoside inhibits the reaction [[the compound co-treated with Glucose deficiency] results in increased calcium ion import], in Hippocampus, Neurons, Cells, Cultured (PMID 24726522)
- [the compound co-treated with Glucose deficiency] results in increased calcium ion import, in Hippocampus, Neurons, Cells, Cultured (PMID 24726522)
- rhodioloside inhibits the reaction [[the compound co-treated with Glucose deficiency] results in increased calcium ion import], in Hippocampus, Neurons, Cells, Cultured (PMID 24726522)
- 2,3-dioxo-6-nitro-7-sulfamoylbenzo(f)quinoxaline inhibits the reaction [[the compound deficiency co-treated with Glucose deficiency] results in increased calcium-mediated signaling], in Oligodendroglia (PMID 15128855)
- [Glucose deficiency co-treated with the compound deficiency] results in increased calcium-mediated signaling, in Oligodendroglia (PMID 15128855)
- the compound deficiency results in increased calcium-mediated signaling, in Pulmonary Artery, Muscle, Smooth, Vascular (PMID 15155272)
- Sildenafil Citrate inhibits the reaction [the compound deficiency results in increased calcium-mediated signaling], in Pulmonary Artery, Muscle, Smooth, Vascular (PMID 15155272)
- Topiramate inhibits the reaction [[the compound deficiency co-treated with Glucose deficiency] results in increased calcium-mediated signaling], in Oligodendroglia (PMID 15128855)
- [the compound deficiency co-treated with Blood Glucose deficiency] results in increased cAMP metabolic process, in Hippocampus (PMID 34174262)
- [[the compound deficiency co-treated with Blood Glucose deficiency] results in increased cAMP metabolic process] which results in decreased abundance of Cyclic AMP, in Hippocampus (PMID 34174262)
- Prasugrel Hydrochloride inhibits the reaction [[the compound deficiency co-treated with Blood Glucose deficiency] results in increased cAMP metabolic process], in Hippocampus (PMID 34174262)
- Prasugrel Hydrochloride inhibits the reaction [[[the compound deficiency co-treated with Blood Glucose deficiency] results in increased cAMP metabolic process] which results in decreased abundance of Cyclic AMP], in Hippocampus (PMID 34174262)
- the compound deficiency results in increased cardiac muscle hypertrophy, in Heart Ventricles (PMID 24899690)
- NGF protein affects the reaction [Quercetin affects the reaction [the compound deficiency affects cell cycle checkpoint signaling]], in Pulmonary Artery, Myocytes, Smooth Muscle (PMID 26476374)
- the compound deficiency affects cell cycle checkpoint signaling, in Pulmonary Artery, Myocytes, Smooth Muscle (PMID 26476374)
- Quercetin affects the reaction [the compound deficiency affects cell cycle checkpoint signaling], in Pulmonary Artery, Myocytes, Smooth Muscle (PMID 26476374)
- 2-(2-amino-3-methoxyphenyl)-4H-1-benzopyran-4-one inhibits the reaction [NP00111 inhibits the reaction [[the compound deficiency co-treated with Glucose deficiency] results in increased cell death]], in Hippocampus (PMID 18471812)
- 2,3-dioxo-6-nitro-7-sulfamoylbenzo(f)quinoxaline inhibits the reaction [[the compound deficiency co-treated with Glucose deficiency] results in increased cell death], in Oligodendroglia (PMID 15128855)
- 2,3-dioxo-6-nitro-7-sulfamoylbenzo(f)quinoxaline inhibits the reaction [the compound deficiency results in increased cell death], in Oligodendroglia (PMID 15128855)
- 2-(6-((3,4-dihydro-2H-chromen-2-ylmethyl)amino)hexyl)tetrahydro-1H-pyrrolo(1,2-c)imidazole-1,3(2H)-dione inhibits the reaction [[the compound deficiency co-treated with Glucose deficiency] results in increased cell death], in Hippocampus, Cells, Cultured (PMID 22029386)
- 2-chloro-5-nitrobenzanilide inhibits the reaction [NP00111 inhibits the reaction [[the compound deficiency co-treated with Glucose deficiency] results in increased cell death]], in Hippocampus (PMID 18471812)
- 2-chloro-5-nitrobenzanilide inhibits the reaction [Rosiglitazone inhibits the reaction [[the compound deficiency co-treated with Glucose deficiency] results in increased cell death]], in Hippocampus (PMID 18471812)
- [calcium peroxide results in increased abundance of the compound] inhibits the reaction [the compound deficiency results in increased cell death], in Insulin-Secreting Cells (PMID 22371586)
- Desflurane inhibits the reaction [the compound deficiency results in increased cell death], in Brain, Neurons, Cells, Cultured (PMID 12826966)
- Dizocilpine Maleate inhibits the reaction [[the compound deficiency co-treated with Glucose deficiency] results in increased cell death], in Hippocampus (PMID 11753020)
- Estradiol inhibits the reaction [[the compound deficiency co-treated with the compound] results in increased cell death], in Myocytes, Cardiac (PMID 24465521)
- [Glucose deficiency co-treated with the compound deficiency] results in increased cell death, in Oligodendroglia (PMID 15128855)
- Isoflurane inhibits the reaction [[the compound deficiency co-treated with Glucose deficiency] results in increased cell death], in Hippocampus (PMID 11753020)
- NP00111 inhibits the reaction [[the compound deficiency co-treated with Glucose deficiency] results in increased cell death], in Hippocampus (PMID 18471812)
- [the compound deficiency co-treated with Glucose deficiency] results in increased cell death, in Hippocampus (PMID 11753020, 18471812)
- [the compound deficiency co-treated with Glucose deficiency] results in increased cell death, in PC12 Cells (PMID 11779573)
- [the compound deficiency co-treated with Glucose deficiency] results in increased cell death, in Astrocytes, Cells, Cultured (PMID 12614479)
- [the compound deficiency co-treated with Glucose deficiency] results in increased cell death, in Hippocampus, Cells, Cultured (PMID 22029386)
- [the compound deficiency co-treated with the compound] results in increased cell death, in Myocytes, Cardiac (PMID 24465521)
- the compound deficiency results in increased cell death, in Brain, Neurons, Cells, Cultured (PMID 12826966)
- the compound deficiency results in increased cell death, in Oligodendroglia (PMID 15128855)
- the compound deficiency results in increased cell death, in Insulin-Secreting Cells (PMID 22371586)
- rasagiline inhibits the reaction [[the compound deficiency co-treated with Glucose deficiency] results in increased cell death], in PC12 Cells (PMID 11779573)
- repinotan hydrochloride inhibits the reaction [[the compound deficiency co-treated with Glucose deficiency] results in increased cell death], in Hippocampus, Cells, Cultured (PMID 22029386)
- Rosiglitazone inhibits the reaction [[the compound deficiency co-treated with Glucose deficiency] results in increased cell death], in Hippocampus (PMID 18471812)
- Selegiline inhibits the reaction [[the compound deficiency co-treated with Glucose deficiency] results in increased cell death], in PC12 Cells (PMID 11779573)
- Selegiline metabolite inhibits the reaction [Selegiline inhibits the reaction [[the compound deficiency co-treated with Glucose deficiency] results in increased cell death]], in PC12 Cells (PMID 11779573)
- Selegiline metabolite promotes the reaction [[the compound deficiency co-treated with Glucose deficiency] results in increased cell death], in PC12 Cells (PMID 11779573)
- Sevoflurane inhibits the reaction [the compound deficiency results in increased cell death], in Brain, Neurons, Cells, Cultured (PMID 12826966)
- Topiramate inhibits the reaction [[the compound deficiency co-treated with Glucose deficiency] results in increased cell death], in Oligodendroglia (PMID 15128855)
- Topiramate inhibits the reaction [the compound deficiency results in increased cell death], in Oligodendroglia (PMID 15128855)
- 2-(2-amino-3-methoxyphenyl)-4H-1-benzopyran-4-one inhibits the reaction [naringin inhibits the reaction [[the compound deficiency co-treated with the compound] results in decreased cell population proliferation]], in Heart, Myoblasts, Cell Line (PMID 25773745)
- 2-(4-methoxyphenyl)ethyl-2-acetamido-2-deoxyglucopyranoside inhibits the reaction [[the compound co-treated with Glucose deficiency] results in decreased cell population proliferation], in Hippocampus, Neurons, Cells, Cultured (PMID 24726522)
- 2-(4-morpholinyl)-8-phenyl-4H-1-benzopyran-4-one inhibits the reaction [naringin inhibits the reaction [[the compound deficiency co-treated with the compound] results in decreased cell population proliferation]], in Heart, Myoblasts, Cell Line (PMID 25773745)
- BRD4 mutant form inhibits the reaction [[the compound deficiency co-treated with Semaxinib] results in increased cell population proliferation], in Lung (PMID 26224795)
- cobaltiprotoporphyrin inhibits the reaction [the compound deficiency results in decreased cell population proliferation], in Myocytes, Cardiac, Cells, Cultured (PMID 24658657)
- fisetin inhibits the reaction [the compound deficiency results in decreased cell population proliferation], in PC12 Cells (PMID 25428606)
- (+)-JQ1 compound inhibits the reaction [[the compound deficiency co-treated with Semaxinib] results in increased cell population proliferation], in Lung (PMID 26224795)
- kaempferol inhibits the reaction [the compound deficiency results in increased cell population proliferation], in Pulmonary Artery, Myocytes, Smooth Muscle, Cells, Cultured (PMID 36940862)
- N-(2-(4-bromocinnamylamino)ethyl)-5-isoquinolinesulfonamide inhibits the reaction [2-(4-methoxyphenyl)ethyl-2-acetamido-2-deoxyglucopyranoside inhibits the reaction [[the compound co-treated with Glucose deficiency] results in decreased cell population proliferation]], in Hippocampus, Neurons, Cells, Cultured (PMID 24726522)
- naringin inhibits the reaction [[the compound deficiency co-treated with the compound] results in decreased cell population proliferation], in Heart, Myoblasts, Cell Line (PMID 25773745)
- NGF protein inhibits the reaction [Quercetin inhibits the reaction [the compound deficiency results in increased cell population proliferation]], in Pulmonary Artery, Myocytes, Smooth Muscle (PMID 26476374)
- [the compound co-treated with Glucose deficiency] results in decreased cell population proliferation, in Hippocampus, Neurons, Cells, Cultured (PMID 24726522)
- [the compound deficiency co-treated with Glucose deficiency co-treated with the compound] results in decreased cell population proliferation, in PC12 Cells (PMID 23421680)
- [the compound deficiency co-treated with the compound] results in decreased cell population proliferation, in Heart, Myoblasts, Cell Line (PMID 25773745)
- [the compound deficiency co-treated with Semaxinib] results in increased cell population proliferation, in Lung (PMID 26224795)
- the compound deficiency results in decreased cell population proliferation, in Myocytes, Cardiac, Cells, Cultured (PMID 24658657)
- the compound deficiency results in decreased cell population proliferation, in PC12 Cells (PMID 25428606)
- the compound deficiency results in increased cell population proliferation, in Pulmonary Artery, Myocytes, Smooth Muscle (PMID 26476374)
- the compound deficiency results in increased cell population proliferation, in Pulmonary Artery, Myocytes, Smooth Muscle, Cells, Cultured (PMID 36940862)
- the compound results in increased cell population proliferation, in Endothelial Cells (PMID 16303979)
- Quercetin inhibits the reaction [the compound deficiency results in increased cell population proliferation], in Pulmonary Artery, Myocytes, Smooth Muscle (PMID 26476374)
- Resveratrol inhibits the reaction [[the compound deficiency co-treated with Glucose deficiency co-treated with the compound] results in decreased cell population proliferation], in PC12 Cells (PMID 23421680)
- Riluzole inhibits the reaction [the compound results in increased cell population proliferation], in Endothelial Cells (PMID 16303979)
- rottlerin inhibits the reaction [naringin inhibits the reaction [[the compound deficiency co-treated with the compound] results in decreased cell population proliferation]], in Heart, Myoblasts, Cell Line (PMID 25773745)
- [Semaxinib co-treated with the compound deficiency] results in increased cell population proliferation, in Lung, Arterioles, Endothelial Cells (PMID 16698853)
- tin protoporphyrin IX inhibits the reaction [cobaltiprotoporphyrin inhibits the reaction [the compound deficiency results in decreased cell population proliferation]], in Myocytes, Cardiac, Cells, Cultured (PMID 24658657)
- N-(oxo-5,6-dihydrophenanthridin-2-yl)-N,N-dimethylacetamide hydrochloride inhibits the reaction [the compound deficiency results in decreased cell redox homeostasis], in Myoblasts, Cardiac, Cell Line (PMID 17131054)
- N-(oxo-5,6-dihydrophenanthridin-2-yl)-N,N-dimethylacetamide hydrochloride inhibits the reaction [[the compound deficiency results in decreased cell redox homeostasis] which results in decreased abundance of Antioxidants], in Myoblasts, Cardiac, Cell Line (PMID 17131054)
- the compound deficiency results in decreased cell redox homeostasis, in Myoblasts, Cardiac, Cell Line (PMID 17131054)
- [the compound deficiency results in decreased cell redox homeostasis] which results in decreased abundance of Antioxidants, in Myoblasts, Cardiac, Cell Line (PMID 17131054)
- the compound inhibits the reaction [[Peptidoglycan co-treated with Polysaccharides] results in decreased cell redox homeostasis], in Spleen (PMID 23911887)
- 3-nitropropionic acid inhibits the reaction [[the compound deficiency co-treated with Blood Glucose deficiency] results in decreased cellular glutamate homeostasis], in Hippocampus (PMID 29045497)

Compound: Oxygen (MeSH D010100)
